Exploiting DNA repair pathways for tumor sensitization, mitigation of resistance, and normal tissue protection in radiotherapy
Exploiting DNA repair pathways for tumor sensitization, mitigation of resistance, and normal tissue protection in radiotherapy. Jac A. Nickoloff, et al. Cancer Drug Resist. 2021;4(2):244-263. PMC8323830, F1

DDR signaling. Ionizing radiation and genotoxic chemotherapy create single- and double-strand DNA damage including DSBs that activate three PIKKs: DNA-PK, ATM, and ATR. Single-strand breaks and base damage, if not repaired by base excision repair (BER), block replication, which produces ssDNA when the replisome decouples from the MCM helicase or stalled forks are cleaved to produce DSBs, which, along with frank DSBs, are resected to 3’ single-stranded tails that are coated by RPA. This activates ATR to signal checkpoint responses through Chk1 and p53. Non-resected DSB ends are bound by the Ku70/Ku80 heterodimer, which recruits and activates DNA-PKcs in the DNA-PK holoenzyme, LigIV/XRCC4 ligates DNA ends to effect NHEJ. The competing HR pathway initiates with limited DSB end resection by MRE11/RAD50/NBS1 (MRN), more extensive resection by Exo1 and Dna2, and RAD51 binding to ssDNA (mediated by BRCA1, BRCA2, and other proteins) to yield the RAD51-ssDNA nucleoprotein filament that effects HR. DDR: DNA damage response; DSBs: DNA double-strand breaks

Automatic matches of the figure's words to Homo sapiens gene names (unchecked): XRCC4, ATM, BRCA2, BRCA1, RAD51, ATRIP, ATR
